Relations of Homo sapiens MEI1 in Comparative Toxicogenomics Database, through Pathway Commons
Pathway Commons computed the links between genes from records about chemicals. Many just mean that two genes share a chemical or a treatment in the cited papers.

MEI1 has its expression controlled by INS [PMID 28628672].
MEI1 is affected by 3-isobutyl-1-methyl-7H-xanthine [PMID 28628672]; Arsenic [PMID 25304211]; benzo[a]pyrene [PMID 27901495]; copper(II) sulfate [PMID 19549813]; dexamethasone [PMID 28628672]; diuron [PMID 35967413]; formaldehyde [PMID 27905399]; indometacin [PMID 28628672]; paracetamol [PMID 26690555, 33387578]; perfluorooctanoic acid [PMID 36326898]; propanal [PMID 26079696]; urethane [PMID 28818685]; valproic acid [PMID 29154799].